Protein: Def6 (differentially expressed in FDCP 6)
Species: Mus musculus
Database: PhosphoSitePlus regulatory sites
Protein type: GEF; GEF, Rac/Rho
UniProt: Q8C2K1

Modified sites with a known effect (2):
- Y133 phosphorylation: NFLSEDKyPLIMVPD | function: activity, induced; intracellular localization | process: cell differentiation, altered; transcription, altered | PMID 18976935
- Y144 phosphorylation: MVPDEVEyLLKKLLG | function: activity, induced; intracellular localization | process: cell differentiation, altered; transcription, altered | PMID 18976935
